O-(ADP-D-ribosyl)-L-tyrosyl-[protein] + H2O = L-tyrosyl-[protein] + ADP-D-ribose
Rhea reaction RHEA:58260

Left side:
- O-(ADP-D-ribosyl)-L-tyrosyl-[protein]: GENERIC:15092; reactive part O-(ADP-D-ribosyl)-L-tyrosine residue (CHEBI:142557)
- H2O [water]: CHEBI:15377; formula H2O, charge 0; SMILES O
Right side:
- L-tyrosyl-[protein]: GENERIC:10136; reactive part L-tyrosine residue (CHEBI:46858)
- ADP-D-ribose [ADP-D-ribose(2−)]: CHEBI:57967; formula C15H21N5O14P2, charge -2; SMILES Nc1ncnc2c1ncn2[C@@H]1O[C@H](COP(=O)([O-])OP(=O)([O-])OC[C@H]2OC(O)[C@H](O)[C@@H]2O)[C@@H](O)[C@H]1O
Reaction SMILES (left to right): *N[C@@H](CC1=CC=C(OC2O[C@H](COP(=O)([O-])OP(=O)([O-])OC[C@H]3O[C@@H](N4C=NC5=C4N=CN=C5N)[C@H](O)[C@@H]3O)[C@@H](O)[C@H]2O)C=C1)C(*)=O.[H]O[H]>>*N[C@@H](CC1=CC=C(O)C=C1)C(*)=O.NC1=C2/N=C\N([C@@H]3O[C@H](COP(=O)([O-])OP(=O)([O-])OC[C@H]4OC(O)[C@H](O)[C@@H]4O)[C@@H](O)[C@H]3O)C2=NC=N1
Status: approved, chemically balanced.

Literature: PMID:39342999, PMID:30257210
